alpha-terthienyl
Danio rerio, Comparative Toxicogenomics Database, MeSH C019101

Alpha-terthienyl analog results in decreased expression of mRNA:
- ar, baxa, esr2a, pcna (PMID 27999363)

Effects on cell and tissue processes:
- alpha-terthienyl analog affects peripheral nervous system axon regeneration, in Lateral Line System, Neurons (PMID 27999363)
- alpha-terthienyl analog affects posterior lateral line nerve development, in Lateral Line System, Neurons (PMID 27999363)
- alpha-terthienyl analog affects swimming behavior (PMID 27999363)
